Ligand: A0A0R4J1N3
Organism: Mus musculus

Receptors in cell-cell communication lists:
- A0A0R4J0I9: listed by OmniPath ligrecextra; PMID 27400128
- G3X8Y8: listed by OmniPath ligrecextra; PMID 32196115
- Ldlr (Low-density lipoprotein receptor): listed by OmniPath ligrecextra; inhibition; PMID 27400128
- Sdc2 (Syndecan-2): listed by OmniPath ligrecextra; PMID 27400128